Relations of Homo sapiens GGT3P in Comparative Toxicogenomics Database, through Pathway Commons

GGT3P is affected by cisplatin [PMID 27594783]; triclosan [PMID 30510588]; valproic acid [PMID 29154799].